gamma-Carotene (cpd03220) in ModelSEED biochemistry

formula C40H56, charge 0, mass 536.0; SMILES CC(C)=CCC/C(C)=C/C=C/C(C)=C/C=C/C(C)=C/C=C/C=C(C)/C=C/C=C(C)/C=C/C1=C(C)CCCC1(C)C; InChIKey HRQKOYFGHJYEFS-BXOLYSJBSA-N

Synonyms: beta,psi-carotene

KEGG C05435; MetaCyc CPD1F-126; ChEBI 27740; BiGG gcarote

Formed in:
- Lycopene => gamma-Carotene (rxn03646, EC 5.5.1.19)
- beta-Zeacarotene + A <=> gamma-Carotene + AH2 + H2 (rxn06794, EC 1.14.99.30)
- O2 + beta-Zeacarotene + AH2 <=> 2 H2O + gamma-Carotene + A (rxn11626)
- trans-lycopene <=> gamma-Carotene (rxn32532, EC 5.5.1.-)
- gamma-Carotene [inside] <=> gamma-Carotene [outside] (rxn33009)
- beta-Zeacarotene + ETR-Quinones <=> gamma-Carotene + ETR-Quinols (rxn43629, EC 1.3.5.6)
Consumed in:
- gamma-Carotene => alpha-Carotene (rxn04774, EC 5.5.1.18)
- gamma-Carotene + A <=> H+ + beta-Carotene + AH2 (rxn06498)
- H2O + gamma-Carotene <=> 1'-Hydroxy-gamma-carotene (rxn07347, EC 2.4.1.8, 3.2.1.20)
- gamma-Carotene + H2 => 1',2'-Dihydro-gamma-carotene (rxn07371)
- gamma-Carotene => 4 H+ + Chlorobactene (rxn07372)
- gamma-Carotene + H2 => 4 H+ + 1',2'-Dihydrochlorobactene (rxn07373)
- gamma-Carotene => Myxol (rxn07379)
- gamma-Carotene => Deoxymyxol (rxn07383)
- gamma-Carotene => (2'S)-Deoxymyxol 2'-alpha-L-fucoside (rxn07386)
- gamma-Carotene => (2'S)-Deoxymyxol 2'-(2,4-di-O-methyl-alpha-L-fucoside) (rxn07643)
- gamma-Carotene => beta-Carotene (rxn11574, EC 5.5.1.19)
- 2 H+ + gamma-Carotene <=> 1',2'-Dihydro-gamma-carotene (rxn15687)
- gamma-Carotene => 2 H+ + 1',2'-Dihydrochlorobactene (rxn15688)
- H+ + gamma-Carotene + AH2 <=> beta-Carotene + A (rxn31246, EC 1.14.-.-)
- gamma-Carotene + 2 Acceptor <=> Chlorobactene + 2 Donor-H2 (rxn48524)